Reaction: 3-dehydro-L-gulonate 6-phosphate (CHEBI:58774) + hydron (CHEBI:15378) => carbon dioxide (CHEBI:16526) + L-xylulose 5-phosphate(2-) (CHEBI:57829)

Mechanism proposal 1 (rating 3 of 3): Si-Face mechanism - A hydrophobic pocket surrounding the carboxylate of 3-keto-L-gulonate 6-phosphate destabilises the ground state and favours the decarboxylation to form a 1,2-cis-enediolate intermediate. This intermediate is stabilised by Mg(II) coordinating to the negatively-charged C2 oxygen, by Lys64 forming hydrogen bonds to the C1 and C2 oxygens, and by Asp67 forming a hydrogen bond to the C1 oxygen. The carbonyl reforms and the C1 position is protonated by either a si-face water or a re-face water to form L-xylulose 5-phosphate. His136 protonates the si-face water, allowing it to act as a proton shuttle. Arg139 protonates the re-face water so that it too can act as a proton shuttle. Protonation by the si-face water is favoured in a roughly 2:1 ratio.
Step 1. The substrate decarboxylates to form the 1,2-cis-enediolate intermediate and carbon dioxide. It has been suggested that the ground state is destabilised due to the interactions between the hydrophobic pocket and the negatively-charged carboxylate of 3-dehydro-L-gulonate 6-phosphate.
Step 2. The enediolate can be protonated from either the re- or si-face. The si-face water is protonated by His136 to allow it to act as a proton shuttle. However, if the protonation occurs at the re-face, Arg139A has been proposed to be the proton source. Since protonation at the si-face is favoured in a roughly 2:1 ratio, this is the mechanism that has been shown.
Step 3. An acid, assumed to be water, protonates His136.
Chemical components: intermediate terminated, inferred reaction step, overall product formed, native state of enzyme regenerated, proton relay, unimolecular elimination by the conjugate base, assisted keto-enol tautomerisation, decarboxylation, overall reactant used, intermediate formation, proton transfer
References: (PMID:15157077); (PMID:15157078); (PMID:14567674); (PMID:22534166)

Mechanism proposal 2 (rating 3 of 3): Re-Face mechanism - A hydrophobic pocket surrounding the carboxylate of 3-keto-L-gulonate 6-phosphate destabilises the ground state and favours the decarboxylation to form a 1,2-cis-enediolate intermediate. This intermediate is stabilised by Mg(II) coordinating to the negatively-charged C2 oxygen, by Lys64 forming hydrogen bonds to the C1 and C2 oxygens, and by Asp67 forming a hydrogen bond to the C1 oxygen. The carbonyl reforms and the C1 position is protonated by either a si-face water or a re-face water to form L-xylulose 5-phosphate amd in this mechanism we show the protonation by the re-face water which is protonated by Arg139. This is the least favoured mechanism as si-face protonation is favoured 2:1 ratio.
Step 1. The substrate decarboxylates to form the 1,2-cis-enediolate intermediate and carbon dioxide. It has been suggested that the ground state is destabilised due to the interactions between the hydrophobic pocket and the negatively-charged carboxylate of 3-dehydro-L-gulonate 6-phosphate.
Step 2. The enediolate can be protonated from either the re- or si-face. The si-face water is protonated by His136 to allow it to act as a proton shuttle. However, if the protonation occurs at the re-face, Arg139A has been proposed to be the proton source. Since protonation at the si-face is favoured in a roughly 2:1 ratio, this is the mechanism that has been shown.
Step 3. An acid, assumed to be water, protonates His136.
Chemical components: intermediate terminated, inferred reaction step, overall product formed, native state of enzyme regenerated, proton relay, unimolecular elimination by the conjugate base, assisted keto-enol tautomerisation, decarboxylation, overall reactant used, intermediate formation, proton transfer
References: (PMID:15157077); (PMID:15157078)

Catalytic residues:
- Ile37 (Ile37 in PDB 1q6l chain A, CATH 3.20.20.70): ground state destabiliser
- Arg139 (Arg139 in PDB 1q6l chain A, CATH 3.20.20.70): hydrogen bond donor, proton acceptor, proton donor
- Leu72 (Leu72 in PDB 1q6l chain B, CATH 3.20.20.70): ground state destabiliser
- Asp67 (Asp67 in PDB 1q6l chain B, CATH 3.20.20.70): electrostatic stabiliser, hydrogen bond acceptor
- His136 (His136 in PDB 1q6l chain A, CATH 3.20.20.70): hydrogen bond acceptor, hydrogen bond donor, proton acceptor, proton donor
- Ala68 (Ala68 in PDB 1q6l chain B, CATH 3.20.20.70): ground state destabiliser
- Lys64 (Lys64 in PDB 1q6l chain A, CATH 3.20.20.70): attractive charge-charge interaction, electrostatic stabiliser, hydrogen bond donor
- Glu112 (Glu112 in PDB 1q6l chain A, CATH 3.20.20.70): electrostatic stabiliser, hydrogen bond acceptor, increase acidity, increase basicity
- Thr36 (Thr36 in PDB 1q6l chain A, CATH 3.20.20.70): ground state destabiliser

The enzyme is 3-dehydro-L-gulonate-6-phosphate decarboxylase (EC 4.1.1.85), M-CSA entry 236. Reference protein: ulaD (P39304) of Escherichia coli (strain K12).
3-keto-L-gulonate 6-phosphate decarboxylase (KGPDC), isolated from Escherichia coli, catalyses the decarboxylation of 3-keto-L-gulonate 6-phosphate to L-xylulose 5-phosphate and carbon dioxide. KGPDB is a member of the orotidine 5'-monophosphate decarboxylase suprafamily, in that it shares a common active site architecture but not substrate specificity or mechanism. KGPDC is promiscuous and can also catalyse a low level of the D-arabino-hex-3-ulose 6-phosphate synthase (HPS) reaction: D-ribulose 5-phosphate and formaldehyde to D-arabino-hex-3-ulose 6-phosphate. KGPDC exists as a homodimer with two active sites. Residues from both subunits can be found in each active site.
